Relations of Homo sapiens SLC26A6 in Comparative Toxicogenomics Database, through Pathway Commons
Gene-to-gene relations here were derived automatically, often by joining two papers through a shared chemical. They need not mean that one gene acts on the other.

SLC26A6 has its expression controlled by INS [PMID 28628672].
SLC26A6 is affected by 17beta-estradiol [PMID 20106945, 35192832, 35500753]; 2,3,7,8-tetrachlorodibenzodioxine [PMID 20106945]; 2-methylcholine [PMID 21179406]; 3-isobutyl-1-methyl-7H-xanthine [PMID 28628672]; FR900359 [PMID 37730182]; N(alpha)-methyl-L-tryptophan [PMID 31054353]; acrolein [PMID 32699268]; aflatoxin B1 [PMID 20106945]; alpha-pinene [PMID 32699268]; aristolochic acid A [PMID 33212167]; benzo[a]pyrene [PMID 20106945, 22228805]; bisphenol F [PMID 28628672]; butan-1-ol [PMID 29432896]; cyclosporin A [PMID 20106945, 25562108]; dexamethasone [PMID 28628672]; doxorubicin [PMID 29803840]; indometacin [PMID 28628672]; isobutanol [PMID 29432896]; lead(0) [PMID 19921347]; ozone [PMID 32699268]; paracetamol [PMID 22230336]; temozolomide [PMID 31758290]; volatile organic compound [PMID 32699268]; vorinostat [PMID 27188386].